CCNY (cyclin Y)
Homo sapiens, PhosphoSitePlus regulatory sites

Protein type: Cell cycle regulation
UniProt: Q8ND76

Modified sites with a known effect (3):
- S71 phosphorylation: RASTIFLsKSQTDVR | function: protein degradation; ubiquitination | PMID 24794231
- S73 phosphorylation: STIFLSKsQTDVREK | function: protein degradation; ubiquitination | PMID 24794231
- S326 phosphorylation: SARKRSAsADNLTLP | function: molecular association, regulation; phosphorylation | process: autophagy, induced | protein binding: 14-3-3 zeta (induced); CDK16 (induced) | note: induces phosphorylation at S336 | PMID 26205494; 32098961
